# Uncharacterized HTH-type transcriptional regulator YagI (yagI, b0272, UniProt P77300)

Organism: Escherichia coli K-12 MG1655
General function: transcription, DNA-templated

## Gene Ontology
Function: DNA binding; negative regulation of transcription, DNA-templated; protein-DNA complex; sequence-specific DNA binding transcription factor activity; single-species biofilm formation; transcription, DNA-templated